fanconi anemia-associated protein
KEGG ortholog K10898
Symbol: FAAP24

## Pathways
Fanconi anemia pathway (map03460)

## Functional classification
KEGG Orthology (KO) > Brite Hierarchies > Protein families: genetic information processing > DNA repair and recombination proteins
DNA repair and recombination proteins > Eukaryotic type > DSBR (double strand breaks repair) > FA (Fanconi anemia) pathway > FA core complex

## Genes in model organisms
Homo sapiens (human): FAAP24
Mus musculus (house mouse): Faap24
Rattus norvegicus (rat): Faap24
Danio rerio (zebrafish): faap24

## References
Ciccia A et al. Identification of FAAP24, a Fanconi anemia core complex protein that interacts with FANCM. Mol Cell 25:331-43 (2007) doi:10.1016/j.molcel.2007.01.003
